Compound: 7-Carboxy-4-methyl-5-oxoheptanoyl-CoA
KEGG compound C23022
Also called: 4-Methyl-5-oxo-octanedioyl-CoA; MOODA-CoA

[Reactions]
- 9-Carboxy-6-methyl-3,7-dioxononanoyl-CoA + CoA <=> 7-Carboxy-4-methyl-5-oxoheptanoyl-CoA + Acetyl-CoA (R13483, EC 2.3.1.16)
- 7-Carboxy-4-methyl-5-oxoheptanoyl-CoA + Acceptor <=> (2E)-7-Carboxy-4-methyl-5-oxohept-2-enoyl-CoA + Reduced acceptor (R13484, EC 1.3.99.-)

[Pathways]
- Steroid degradation (map00984)
- Microbial metabolism in diverse environments (map01120)
